Regulator: GABA-A (a4-b3-d) receptor
Type: complex
Organism: Homo sapiens
Identifier: SIGNOR-C327
Members: GABRD, GABRB3, GABRA4

Targets:
GABA-A (a4-b3-d) receptor (complex) down-regulates CRHR1 (indirect). PMID 33536967
GABA-A (a4-b3-d) receptor (complex) down-regulates CRHR2 (indirect). PMID 33536967
GABA-A (a4-b3-d) receptor (complex) down-regulates Excitatory_synaptic_transmission (phenotype) (indirect). PMID 18790874
GABA-A (a4-b3-d) receptor (complex) up-regulates the quantity of chloride (small molecule) by relocalization. PMID 18790874